Dimethoate
Apis cerana, Comparative Toxicogenomics Database, MeSH D004117

Effects on cell and tissue processes:
- Dimethoate affects host-mediated regulation of intestinal microbiota composition, in Intestines (PMID 30954834)
